Malate transporter in Arabidopsis thaliana
Subsystem of OptFlux repository model AraGEM, a genome-scale metabolic model of Arabidopsis thaliana. It holds 2 reactions and 2 genes.

- (S)-Malate_c [cytosol] <=> (S)-Malate_p [plastid]. DICARBOXYLATE TRANSPORTER 1, DIT1, T24H18.30, T24H18_30, encoded by DiT1.
- (S)-Malate_c [cytosol] <=> (S)-Malate_v [vacuole]. TCV2, encoded by TDT.

Genes: DiT1, TDT